MNXR177498: RXN-9558.c

Reaction: a (2E,11Z)-octadeca-2,11-dienoyl-[acp] (MNXM11119) + H(+) (MNXM1) + NADPH (MNXM738702) = NADP(+) (MNXM5) + a cis-vaccenoyl-[acp] (MNXM726717)
Mass and charge balanced.
Compounds:
- a (2E,11Z)-octadeca-2,11-dienoyl-[acp] (MNXM11119; metacycM:cis-vaccen-2-enoyl-ACPs), C32H55N3O9PS*2, charge -1, SMILES [*]N[C@@H](COP(=O)([O-])OCC(C)(C)[C@@H](O)C(=O)NCCC(=O)NCCSC(=O)/C=C/CCCCCCC/C=C\CCCCCC)C([*])=O
- H(+) (MNXM1; mnx:PROTON), H, charge 1, SMILES [H+]
- NADPH (MNXM738702; chebi:57783), C21H26N7O17P3, charge -4, SMILES NC(=O)C1=CN([C@@H]2O[C@H](COP(=O)([O-])OP(=O)([O-])OC[C@H]3O[C@@H](N4C=NC5=C4N=CN=C5N)[C@H](OP(=O)([O-])[O-])[C@@H]3O)[C@@H](O)[C@H]2O)C=CC1
- NADP(+) (MNXM5; chebi:58349), C21H25N7O17P3, charge -3, SMILES NC(=O)C1=CC=C[N+]([C@@H]2O[C@H](COP(=O)([O-])OP(=O)([O-])OC[C@H]3O[C@@H](N4C=NC5=C4N=CN=C5N)[C@H](OP(=O)([O-])[O-])[C@@H]3O)[C@@H](O)[C@H]2O)=C1
- a cis-vaccenoyl-[acp] (MNXM726717; metacycM:Cis-vaccenoyl-ACPs), C32H57N3O9PS*2, charge -1, SMILES [*]N[C@@H](COP(=O)([O-])OCC(C)(C)[C@@H](O)C(=O)NCCC(=O)NCCSC(=O)CCCCCCCCC/C=C\CCCCCC)C([*])=O

The same reaction in each source database:
- ModelSEED rxn25663 (RXN-9558.c): NADPH + H+ + a cis-vaccen-2-enoyl-[acp] = NADP + Cis-vaccenoyl-ACPs
